Organism: Helicobacter pylori J99
EC: 4.2.1.20
Specific function: The beta subunit is responsible for the synthesis of L-tryptophan from indole and L-serine.
Domains: PALP (PF00291)

Pathways
Biosynthesis of amino acids (map01230); Biosynthesis of secondary metabolites (map01110); Glycine, serine and threonine metabolism (map00260); L-tryptophan biosynthesis; Phenylalanine, tyrosine and tryptophan biosynthesis (map00400)

Gene Ontology
Molecular function: tryptophan synthase activity

References
PMID 9923682

Protein: Tryptophan synthase beta chain (gene TRPB, UniProt Q9ZJU9, HMDBP13061)